# fluoroquinolone transport system permease protein
KEGG ortholog K16906

Pathways
* ABC transporters (map02010)

Functional classification
* KEGG Orthology (KO) > Brite Hierarchies > Protein families: signaling and cellular processes > Transporters
* Transporters > ABC transporters, prokaryotic type > ABC-2 type and other transporters > Fluoroquinolones transporter

Genes in model organisms
* Mycobacterium tuberculosis H37Rv: Rv2687c

Cross-references
* TC: 3.A.1

References
* Pasca MR et al. Rv2686c-Rv2687c-Rv2688c, an ABC fluoroquinolone efflux pump in Mycobacterium tuberculosis. Antimicrob Agents Chemother 48:3175-8 (2004) doi:10.1128/AAC.48.8.3175-3178.2004
